Uptake and actions of bacterial toxins

Organism: Homo sapiens
Source: Reactome R-HSA-5339562

The toxic effects of many bacteria on their human hosts are mediated by proteins released from the bacteria that enter human cells and disrupt critical cellular functions (Henkel et al. 2010). All of the ones annotated here share a bipartiite mechanism of host intoxication: one moiety binds target cells and mediates the delivery of the other part to the intracellular compartment where it can function as an enzyme to degrade or derivatize and inactivate critical target cell proteins or to activate constitutive synthesis of high levels of cAMP.
References, PMID: 20358680

Part of: Bacterial Infection Pathways
Sub-pathways:
- Clostridium neurotoxicity
- Uptake and function of diphtheria toxin
- Intestinal infectious diseases
- Uptake and function of anthrax toxins

Members (sub-pathways included) (29): ANTXR1, ANTXR2, CALM1, CD9, EEF2, FURIN, GUCY2C, HBEGF, HSP90AA1, HSP90AB1, MAP2K1, MAP2K2, MAP2K3, MAP2K4, MAP2K6, MAP2K7, NHERF4, PDCD6IP, SNAP25, STX1A, STX1B, SV2A, SV2B, SV2C, SYT1, SYT2, TXNRD1, VAMP1, VAMP2
Clostridium phage c-st genes: Unknown
Clostridium botulinum D phage genes: botD
Clostridium botulinum genes: HA-33, botA, botB, botE, botF, botG, ha17, ha70, ntnha
Clostridium tetani E88 genes: tetX
Corynephage beta genes: Unknown
Escherichia coli genes: sta1
Bacillus anthracis genes: cya, lef, pagA